PCL6 (SGD:S000000861)
GO-CAM causal activity model. Organism: Saccharomyces cerevisiae S288C.

Annotated activities:
- PCL6 has cyclin-dependent protein serine/threonine kinase regulator activity [author statement supported by traceable reference: PMID 11602261]
- PCL6 acts in regulation of glycogen biosynthetic process [genetic interaction: PMID 11602261]
- PCL6 acts in regulation of glycogen catabolic process [genetic interaction: PMID 11602261]
Other statements:
- PCL6 (part of cyclin-dependent protein kinase holoenzyme complex) [author statement supported by traceable reference: PMID 11602261]